Mechanisms linking SHG-induced inflammation to AF following AMI
The role of stress hyperglycemia in in-hospital new-onset atrial fibrillation among patients with acute myocardial infarction: a narrative review. Xin Wei, et al. Front Cardiovasc Med. 2026 Jan 27;13(NA). PMC12886359, F1

Mechanisms linking SHG-induced inflammation to AF following AMI. SHG rapidly elevates pro-inflammatory cytokines (e.g., IL-6, TNF-α, IL-1β/IL-18). These cytokines promote fibrosis primarily by activating the TGF-β/Smad pathway, wherein TGF-β induces Smad2/3 phosphorylation. The resulting Smad complex translocates into the nucleus and initiates transcription of collagen genes, leading to excessive extracellular matrix deposition. Inflammatory cytokines also stimulate local renin release, activating the RAAS pathway. The resultant Ang II activates the MAPK/NF-κB pathway, which promotes fibroblast activation through MAPK kinases and induces NF-κB signaling. NF-κB drives transcription of cytokines such as IL-6 and TNF-α, establishing a positive feedback loop that further amplifies inflammation. In parallel, inflammatory mediators induce electrical remodeling by downregulating gap junction proteins, thereby impairing cell-cell coupling, and by upregulating potassium currents (e.g., Ikur), which shortens the atrial action potential duration and effective refractory period. Furthermore, SHG activates the NLRP3 inflammasome. The activated NLRP3 inflammasome directly releases pro-inflammatory cytokines such as IL-1β and IL-18 and amplifies the expression of other inflammatory mediators including IL-6 and TNF-α. These interconnected pathways cooperatively drive structural and electrical remodeling of the atria, ultimately culminating in AF. SHG, stress hyperglycemia; IL-6, interleukin-6; TNF-α, tumor necrosis factor-alpha; IL-1β, interleukin-1 β; TGF-β, transforming growth factor-β; RAAS, renin-angiotensin-aldosterone system; Ang II, angiotensin II; MAPK, mitogen-activated protein kinase; NF-κB, nuclear factor kappa-light-chain-enhancer of activated B cells; Ikur, ultra-rapid delayed rectifier potassium current; NLRP3, NOD-like receptor family, pyrin domain containing 3; AF, atrial fibrillation
